MNXR159068: Acetyl CoA C acyltransferase cis hexadec 4 enoyl CoA

Reaction: 3 oxo 6Z octadecenyl CoA (MNXM1091910) + CoA (MNXM727276) = Cis hexadec 4 enoyl CoA (MNXM1093136) + acetyl-CoA (MNXM1104266)
Not balanced or not checked.
Compounds:
- 3 oxo 6Z octadecenyl CoA (MNXM1091910; biggM:3optslacoa)
- CoA (MNXM727276; chebi:57287), C21H32N7O16P3S, charge -4, SMILES CC(C)(COP(=O)([O-])OP(=O)([O-])OC[C@H]1O[C@@H](N2C=NC3=C2N=CN=C3N)[C@H](O)[C@@H]1OP(=O)([O-])[O-])[C@@H](O)C(=O)NCCC(=O)NCCS
- Cis hexadec 4 enoyl CoA (MNXM1093136; biggM:hdd4coa)
- acetyl-CoA (MNXM1104266; chebi:57288), C23H34N7O17P3S, charge -4, SMILES CC(=O)SCCNC(=O)CCNC(=O)[C@H](O)C(C)(C)COP(=O)([O-])OP(=O)([O-])OC[C@H]1O[C@@H](N2C=NC3=C2N=CN=C3N)[C@H](O)[C@@H]1OP(=O)([O-])[O-]

The same reaction in each source database:
- BiGG KAT27 (Acetyl CoA C acyltransferase cis hexadec 4 enoyl CoA): Acetyl-CoA + Cis hexadec 4 enoyl CoA = Coenzyme A + 3 oxo  6Z  octadecenyl CoA
